Curated chemical-gene interactions, Comparative Toxicogenomics Database
Organism: Rattus norvegicus

The compound results in increased expression of mRNA:
- Adm, Angpt1, Anxa1, Aplf, Apoa4, Apoe, Bak1, Brip1, Camk2b, Ccng1, Cd44, Cd74, Cdk2, Cebpg, Chd8, Cks1b, Cry2, Cst3, Cyba, Cybb, Cygb, Dnajb6, Dnase1l3, Eef1a2, Exo1, Gpx8, H2ax, Hras, Inhba, Mdm2, Mgmt, Morf4l1, Mrtfa, Nisch, Npm1, Ntrk1, Nuf2, Pcna, Pdpn, Piwil2, Pmp22, Ppm1d, Ppp3r1, Prkdc, Ptprv, Ralbp1, Ranbp1, Rev1, Rgs2, Rnf2, Rrs1, Ruvbl1, Sbds, Sfrp2, Ska1, Ska2, Spdl1, Stag2, Stx3, Tacc2, Taf9, Terf2ip, Tesk2, Tgfb1, Trib3, Tubb5, Ube2c, Unc13d, Vnn1, Wee1, Zmat3 (PMID 23358140)
- Abhd14a, Aoc3, Appbp2, Avil, B3gnt2, Brd4, Cisd2, Cldnd1, Ctnna1, Dcun1d5, Fcer1g, Fgf18, Frzb, Gnrh1, Gp5, Gspt1, H1f6, Hbs1l, Hdgfl3, Hdlbp, Hist1h2bq, Jmjd6, Nexn, Nudt21, Pde4dip, Plaur, Pom121, Psmd11, Pygm, Rdx, Rpa1, Rpl13, Rsad2, Spats2l, Ssu72, Ube2l3, Ube2q1 (PMID 22124623)
- Akap12, Ccn2, Cdc42ep1, Cdc42se1, Cxcr4, Dnal4, Dock6, Elmo2, Emp1, Emp3, Eno2, Igfbp1, Iqgap1, Itgb4, Marcks, Nfia, Pak3, Pfkm, Pfkp, Pgam2, Pik3ap1, Pink1, Plekhg2, Postn, Rac2, Rhoq, Rps15a, Serpine1, Slc5a2, Stra6 (PMID 19717638)
- Abcg4, Acp4, Ankrd2, Bcam, Brca1, Bsnd, Ccn1, Chrna10, Csdc2, Gck, Gsdma, Has1, Hmmr, Icam1, Lmo1, Meltf, Mmp9, Nmb, Nppa, Osm, Pheta2, Rgs20, Rtn4r, Sct, Slc4a1, Socs3, Spaca9, Tmem35a (PMID 37162024)
- Abcb1b, Acsl1, Akt1, Aldh3a2, Atp2a2, Atp9a, C1qb, Cdkn1a, Cyp2c11, Eif4ebp1, Fbp2, Gsta2, Havcr1, Myc, Plk1, Ptgfrn, Slc25a20, Slc2a2, Sult1a1, Tf (PMID 16251485)
- Ak1, Aldh1a2, Anxa3, Calm1, Ccna2, Cks2, Cstf3, Gabbr2, Gng5, H4c8, Necab2, Pcdhb21, Ptprk, Rad18, Rnmt, Scaf4, Set, Snrpc (PMID 18417182)
- Cdc6, Cdca8, Cep55, Fanca, Fancb, Kif11, Kif15, Kif18a, Kif20a, Kif26b, Kif4a, Lgals3, Mcm5, Ndc80, Prc1, Rad51ap1, Sgo2, Tpx2 (PMID 38301995)
- Aurkb, Birc5, Bub1b, Camk2a, Ccnb1, Ccnb2, Ccne1, Ccne2, Cdc20, Cdk1, Chek1, Espl1, Fos, Pttg1, Sfn, Top2a (PMID 19237604)
- Apaf1, Bad, Bcl2a1, Bnip2, Bnip3, Casp7, Cideb, Dffb, Fas, Faslg, Il10, Mcl1, Polb, Tnfrsf1a, Tp53 (PMID 19562491)
- Bax, Bbc3, Bcl2, Bcl2l1, Bik, Casp12, Gtse1, Il24, Mcm3, Naip5, Phlda3, Plk2, Rprm, Tgfb2, Ubd (PMID 23208426)
- A2m, Acvr2a, Anxa2, CATS, Clu, Cntf, Cp, Ddit3, F3, Gadd45a, Hif1a, Rpl6 (PMID 12700408)
- Alox15b, Dppa3, Fkbp5, Ly6g6c, Mybl1, Nat8f2, Or5b95, S100g, Sectm1b, Tbx10 (PMID 30449730)
- Bdnf, Gria1, Gria2, Grin2a, Htr1a, Htr4, Tph2 (PMID 27346841)
- Cd86, Il1b, Il6, Itgam, Mrc1, Tnf (PMID 24792326)
- Cyp4a8, Fgd1, Rbbp6, Rbm3, Selenop, Supt16h (PMID 17483316)
- Casp1, Gsdmd, Il18, Nlrp3 (PMID 39299375)
- Casp3, Slc22a1, Slc22a2, Slc22a8 (PMID 30120945)
- Gpx1, Gpx2, Gstm2, Nfe2l2 (PMID 24120684)
- Hmox1, Nos2, Pparg, Vim (PMID 15994020)
- Il19, Il20, Il20ra (PMID 35843423)
- Abcc2, Abcg2 (PMID 29126803)
- Dsc2, Timp1 (PMID 16622519)
- Lcn2, Spp1 (PMID 18308701)
- Rad51 (PMID 24243707)

The compound results in decreased expression of mRNA:
- Abraxas1, Aldh1a1, Apex1, Aptx, Bard1, Bcl6, Bex2, Brcc3, Ccn2, Cebpb, Chd1l, Commd5, Cox8b, Cryab, Crygd, Cth, Cycs, Dhcr24, Eepd1, Etfdh, Etv5, Eya3, Fancc, Fkbp1b, Gpx1, Gsta2, Gsta3, Gstm1, Gsta4, Gstk1, Gstt1, Gstt3, Hagh, Hnf1a, Id4, Ihh, Kdm1b, Lsm10, Mif, Mpg, Msh5, Naprt, Ndufs8, Noxa1, Nudt15, Ogg1, Parm1, Pdcd2, Plaat3, Pld2, Pnkp, Psen1, Psmb6, Psme3, Rara, Rchy1, Recql4, Rfc5, Rfwd3, Rnf167, Septin4, Sod1, Spast, Spr, Txnrd1 (PMID 23358140)
- Abat, Abcb1a, Akr1b10, Alad, Asb13, Azgp1, Brf1, Cdo1, Cebpz, Cflar, Chrd, Cib1, Cidec, Cyb5r4, Cyp2c11, Cyp2d2, Cyp2d1, Cyp2j4, Exosc5, Gc, Ghr, Glyat, Gng13, Hsd17b1, Igfbp4, Itch, Itga7, Jakmip2, Ldhd, Mesd, Nat8f1, Ncbp1, Nit2, Pold4, Rdh5, Rnf113a1, Sh3rf1, Sigirr, Slc16a13, Slc22a12, Slc6a18, Slc7a12, Slco1a6, Timp3, Uxt, Wwp1 (PMID 18417182)
- Arfgap2, Bckdk, Btg1, Ccdc97, Cirbp, Csrp2, Dolk, Fastk, H1f10, Hcfc1r1, Ifi35, Kat14, Kcnj1, Mri1, Nagk, Nup88, Pdk2, Ppp1r11, Ppp3cb, Preb, Rab40c, Rbbp6, Rfc4, Rfx5, Rpe, Scand1, Setd6, Slc11a2, Slc50a1, Snx12, Srpk2, Timm10b, Timm22, Tmem37, Trpm8, Ucp2, Wdr46, Zbtb4, Zmym3 (PMID 22124623)
- Adh6, Akap17b, Akr1b7, Akr1c2, Anxa13, Cacng5, Cmtm2a, Cnr1, Cntnap4, Col17a1, Col24a1, Cyp24a1, Cyp2c11, Cyp2d1, Cyp2d5, Dhrs7, Fndc10, Gucy1b2, Idi2l3, Ly6i, Mall, Mlc1, Nat8f3, Nxpe2, Oosp1, Plin1, Slc17a9, Slc22a13, Slc22a22, Slc51b, Slc5a10, Spetex2d, Spetex2e, Spetex2f, Spetex2g, Spetex2h, Tmem236, Tmigd1 (PMID 30449730)
- Abcb11, Acaa1a, Adh1c, Apoc1, Asl, Aspa, Bcl2, Bhmt, Casp3, Cat, Chrne, Col2a1, Crym, Cyp2d4, Ddt, Ggt1, Gk, Glul, Gss, Gsta1, Gstp1, Id1, Idh3g, Kitlg, LH, Mme, Pon1, Prkca, Ptma, Rdh7, Rgn, Serpina3c, Slc22a2, Slc22a6, Slco1a8, Sult1c2a, Upb1 (PMID 12700408)
- Abcc2, Agt, Akr7a3, Apob, Aqp1, Aqp8, Atp1a4, Ces1e, Ces1d, Cyp2c13, Cyp2c7, Eef1a1, F2, Fabp5, Gclc, Gclm, Ggt5, Gstp1, Gstt2, Hmox2, Hnf4a, Igf1, Me1, Oat, Pklr, Prlr, Rbp4, Slc17a1, Slc22a1, Slc2a5, Slc34a1, Slc3a1, Slco1a1, Ugt2b15 (PMID 16251485)
- Abhd3, Acss1, Miso1, C2h5orf34, Clpx, Gen1, Glb1l, Hif3a, Hnf4g, Lig4, Lrrc14, Mrpl54, Mrps34, Neurl2, Pim3, Ror1, Slc25a23, Tmem42, Xrcc5, Xrcc6 (PMID 37162024)
- Ascl1, Ccnd2, Dcx, Dll3, Gli1, Hes1, Hes5, Id3, Mki67, Nes, Neurod1, Pdgfra, Sox2 (PMID 21703336)
- CES1B, Cyp2f4, Ggt6, Gnmt, Lama3, Mgst1, Nat8, Nat8b (PMID 17483316)
- Acss2, Cndp1, Cyp1a1, Foxo1, Nqo1, Nqo2, Nup50 (PMID 19717638)
- Cdh1, Dsc2, Gja1, Gjb1, Gjb2, Hspa1a (PMID 16857307)
- Abcg2, Slc15a1, Slc15a2, Slc22a19, SLCO1A2 (PMID 29126803)
- Cspg4, Il4, Mbp, Mog (PMID 24792326)
- Slc22a7, Slc22a8, SLC22A9 (PMID 19538982)
- Melk, Rb1 (PMID 38301995)
- Chrnb2 (PMID 27346841)
- Gfap (PMID 15994020)
- Pck1 (PMID 3753873)

The compound results in decreased methylation of gene:
- Abcg4, Acp4, Ankrd2, Anxa3, Bcam, Bsnd, Ccn1, Cdkn1a, Chrna10, Csdc2, Gck, Gsdma, Has1, Lmo1, Meltf, Necab2, Nmb, Nppa, Osm, Pheta2, Rgs20, Rtn4r, Sct, Slc4a1, Spaca9, Tmem35a (PMID 37162024)
- Cfap263, Cenps, Cfap95, Col6a5, Cpne4, Dgkg, Dock3, Efcab5, Htr4, Mefv, Npc1l1, Nrde2, Oat, Ogdh, Pdpk1, Rptor, Slc16a14, Spon1, Spop, Tbc1d1 (PMID 26431795)

The compound results in decreased expression of protein:
- Aldh4a1, Atp5f1d, Calb1, Cotl1, Cox5b, Crym, Ctsa, Hsp90ab1, Hspa8, Hspa9, Lactb2, Lonp1, Ndufv2, Phb1, Prdx2, Rgn, Tpm3, Tpm4, Vim, Ywhab, Ywhaz (PMID 31369848)
- Akr7a3, Gsta5, Gstm1, Gstp1, Nqo1 (PMID 17110534)
- Gclc, Hnf4a, Slc22a2, Slco1a1, Slco1a8 (PMID 16251485)
- Gfap, Mbp, Mog, Mt1a, Mt2 (PMID 24792326)
- Dffa, Endog (PMID 19562491)
- Slc22a1, Slc22a8 (PMID 30120945)
- Pck1 (PMID 3753873)
- Slc22a6 (PMID 19538982)

The compound results in increased expression of protein:
- Acy1, Anxa4, Atp5f1a, Crym, Ctnnb1, Eno1, Ezr, Fbp1, Hspa9, Hspd1, Pepd, Yap1 (PMID 31369848)
- Clu, Havcr1, Spp1, Timp1, Vim (PMID 18308701)
- Birc5, Cdk1, Cdkn1a, Top2a (PMID 19237604)
- Slc22a6, Slc22a7, Slc22a8, SLC22A9 (PMID 19538982)
- Hdac3, Igf1r, Pdk1 (PMID 17651772)
- Acta2, Mmp9 (PMID 16622519)
- Casp3, Slc22a2 (PMID 30120945)
- Hmox1, Nos2 (PMID 19414514)
- Rad51 (PMID 24243707)

The compound results in increased methylation of gene:
- Abhd3, Acss1, Miso1, C2h5orf34, Clpx, Gen1, Glb1l, Hif3a, Hnf4g, Ldhd, Lrrc14, Mrpl54, Mrps34, Neurl2, Pim3, Ror1, Slc25a23, Tmem42 (PMID 37162024)
- Ano6, Arap2, Copg2, Cul2, Dlg2, Dock1, Kcnd2, Maoa, Micu3, Or2d2, Or6c75, Rsrc1, Tbc1d5, Tcf3, Vom1r6, Zfp213 (PMID 26431795)

The compound affects the expression of mRNA:
- C1qa, Ccl5, Gclc, Klk1b3, Miox, Ugt2b35 (PMID 32468156)
- Jun, Mapk15, Mapk4, Mapk8ip2 (PMID 35843423)
- Aadac, Msra, Rgn (PMID 17483316)
- Sox10 (PMID 24792326)

The compound results in decreased activity of protein:
- Ggt1, Pck1 (PMID 2569870)
- Cat (PMID 27923682)
- Glul (PMID 20558201)
- Nfe2l2 (PMID 17110534)

The compound results in increased activity of protein:
- Aurkb (PMID 19237604)
- Casp9 (PMID 19562491)
- Gal (PMID 28286205)
- Nqo1 (PMID 25209566)

The compound results in increased expression of:
- Havcr1, Lcn2, Pcna, Vim (PMID 25218026)

The compound results in increased phosphorylation of protein:
- Elk1, Pdk1 (PMID 17651772)
- H2ax (PMID 38301995)

The compound affects the methylation of promoter:
- Cyp2c11, Slc22a7 (PMID 30449730)

The compound affects the expression of protein:
- Slc1a2, Slc1a3 (PMID 20558201)

The compound binds to protein:
- Alb (PMID 10454219)

The compound affects the phosphorylation of protein:
- Gja1 (PMID 11711124)

The compound results in increased expression of protein modified form:
- H2ax (PMID 24243707)

The compound results in increased secretion of mRNA:
- Havcr1 (PMID 18308701)

The compound results in decreased expression of:
- Tp53 (PMID 25218026)

Interactions in context:
- Ethanol affects the reaction [the compound results in increased expression of ACTA2 protein] (PMID 16622519)
- [cafestol co-treated with kahweol] inhibits the reaction [the compound results in decreased expression of AKR7A3 protein] (PMID 17110534)
- SHH protein modified form inhibits the reaction [the compound results in decreased expression of ASCL1 mRNA] (PMID 21703336)
- epigallocatechin gallate inhibits the reaction [the compound results in increased expression of CASP1 mRNA] (PMID 39299375)
- SLC22A2 protein affects the reaction [the compound results in increased expression of CASP3 mRNA] (PMID 30120945)
- SLC22A2 protein promotes the reaction [the compound results in increased expression of CASP3 protein] (PMID 30120945)
- [Chitosan analog co-treated with Quercetin] inhibits the reaction [the compound results in decreased activity of CAT protein] (PMID 27923682)
- Chitosan analog inhibits the reaction [the compound results in decreased activity of CAT protein] (PMID 27923682)
- SHH protein modified form inhibits the reaction [the compound results in decreased expression of CCND2 mRNA] (PMID 21703336)
- SLC22A2 protein affects the reaction [the compound results in increased expression of CDK1 protein] (PMID 30120945)
- SHH protein inhibits the reaction [the compound results in decreased expression of CSPG4 mRNA] (PMID 24792326)
- SHH protein modified form inhibits the reaction [the compound results in decreased expression of DCX mRNA] (PMID 21703336)
- SHH protein modified form inhibits the reaction [the compound results in decreased expression of DLL3 mRNA] (PMID 21703336)
- [the compound co-treated with Ethanol] results in increased expression of DSC2 mRNA (PMID 16622519)
- [cafestol co-treated with kahweol] inhibits the reaction [the compound results in decreased expression of GCLC protein] (PMID 17110534)
- 15-deoxy-delta(12,14)-prostaglandin J2 inhibits the reaction [the compound results in decreased expression of GFAP mRNA] (PMID 15994020)
- 8-Bromo Cyclic Adenosine Monophosphate inhibits the reaction [the compound results in decreased expression of GFAP mRNA] (PMID 15994020)
- SHH protein inhibits the reaction [the compound results in decreased expression of GFAP mRNA] (PMID 24792326)
- SHH protein modified form inhibits the reaction [the compound results in decreased expression of GLI1 mRNA] (PMID 21703336)
- [Chitosan analog co-treated with Quercetin] inhibits the reaction [the compound results in decreased expression of GPX1 mRNA] (PMID 27923682)
- Chitosan analog inhibits the reaction [the compound results in decreased expression of GPX1 mRNA] (PMID 27923682)
- Quercetin inhibits the reaction [the compound results in decreased expression of GPX1 mRNA] (PMID 27923682)
- epigallocatechin gallate inhibits the reaction [the compound results in increased expression of GSDMD mRNA] (PMID 39299375)
- [cafestol co-treated with kahweol] inhibits the reaction [the compound results in decreased expression of GSTA5 protein] (PMID 17110534)
- [cafestol co-treated with kahweol] inhibits the reaction [the compound results in decreased expression of GSTP1 protein] (PMID 17110534)
- the compound inhibits the reaction [NFE2L2 protein binds to GSTP1 protein] (PMID 17110534)
- HSPA9 protein affects the reaction [the compound results in increased expression of HAVCR1 protein] (PMID 31369848)
- SHH protein modified form inhibits the reaction [the compound results in decreased expression of HES5 mRNA] (PMID 21703336)
- the compound inhibits the reaction [HGF protein results in increased uptake of estradiol-17 beta-glucuronide] (PMID 18031729)
- 8-Bromo Cyclic Adenosine Monophosphate inhibits the reaction [the compound results in increased expression of HMOX1 mRNA] (PMID 15994020)
- the compound inhibits the reaction [15-deoxy-delta(12,14)-prostaglandin J2 results in increased expression of HMOX1 mRNA] (PMID 15994020)
- HSPA9 protein affects the reaction [the compound results in decreased expression of LONP1 protein] (PMID 31369848)
- epigallocatechin gallate inhibits the reaction [the compound results in increased expression of IL18 mRNA] (PMID 39299375)
- epigallocatechin gallate inhibits the reaction [the compound results in increased expression of IL1B mRNA] (PMID 39299375)
- the compound results in increased phosphorylation of and results in increased activity of MAPK1 protein (PMID 11711124, 17651772)
- the compound results in increased phosphorylation of and results in increased activity of MAPK3 protein (PMID 11711124, 17651772)
- the compound results in increased phosphorylation of and results in increased activity of MAPK8 protein (PMID 17651772)
- [MT1A protein co-treated with MT2A protein] inhibits the reaction [the compound results in decreased expression of MBP protein] (PMID 24792326)
- SHH protein modified form inhibits the reaction [the compound results in decreased expression of MKI67 mRNA] (PMID 21703336)
- Ethanol affects the reaction [the compound results in increased expression of MMP9 protein] (PMID 16622519)
- SHH protein inhibits the reaction [the compound results in decreased expression of MOG mRNA] (PMID 24792326)
- the compound results in decreased expression of and results in decreased phosphorylation of NEFH protein (PMID 24792326)
- SHH protein modified form inhibits the reaction [the compound results in decreased expression of NES mRNA] (PMID 21703336)
- [cafestol co-treated with kahweol] inhibits the reaction [the compound results in decreased activity of NFE2L2 protein] (PMID 17110534)
- epigallocatechin gallate inhibits the reaction [the compound results in increased expression of NLRP3 mRNA] (PMID 39299375)
- 15-deoxy-delta(12,14)-prostaglandin J2 inhibits the reaction [the compound results in increased expression of NOS2 mRNA] (PMID 15994020)
- 8-Bromo Cyclic Adenosine Monophosphate inhibits the reaction [the compound results in increased expression of NOS2 mRNA] (PMID 15994020)
- [cafestol co-treated with kahweol] inhibits the reaction [the compound results in decreased expression of NQO1 protein] (PMID 17110534)
- the compound inhibits the reaction [Cyclic AMP results in increased expression of PCK1 mRNA] (PMID 2569870)
- SHH protein modified form inhibits the reaction [the compound results in decreased expression of PDGFRA mRNA] (PMID 21703336)
- 15-deoxy-delta(12,14)-prostaglandin J2 inhibits the reaction [the compound results in increased expression of PPARG mRNA] (PMID 15994020)
- 8-Bromo Cyclic Adenosine Monophosphate inhibits the reaction [the compound results in increased expression of PPARG mRNA] (PMID 15994020)
- SHH protein inhibits the reaction [the compound affects the expression of SOX10 mRNA] (PMID 24792326)
- SHH protein modified form inhibits the reaction [the compound results in decreased expression of SOX2 mRNA] (PMID 21703336)
- SLC22A19 protein affects the transport of the compound (PMID 16079298)
- Citrinin inhibits the reaction [SLC22A6 protein results in increased uptake of the compound] (PMID 10336520)
- Glutarates affects the reaction [SLC22A6 protein results in increased uptake of the compound] (PMID 15068970)
- octanoic acid inhibits the reaction [SLC22A6 protein results in increased uptake of the compound] (PMID 10336520)
- p-Aminohippuric Acid inhibits the reaction [SLC22A6 protein results in increased uptake of the compound] (PMID 10336520)
- Piroxicam inhibits the reaction [SLC22A6 protein results in increased uptake of the compound] (PMID 10336520)
- Probenecid inhibits the reaction [SLC22A6 protein results in increased uptake of the compound] (PMID 10336520)
- SLC22A6 protein results in increased uptake of the compound (PMID 10336520)
- SLC22A8 protein results in increased uptake of the compound (PMID 10224140)
- SLC22A9 protein results in increased uptake of the compound (PMID 18441515)
- SLCO1A2 protein results in increased uptake of the compound (PMID 9928634)
- epigallocatechin gallate inhibits the reaction [the compound results in increased expression of TGFB1 mRNA] (PMID 39299375)
- TSC2 gene mutant form results in increased susceptibility to the compound (PMID 17483316)

Effects on cell and tissue processes:
- [Chitosan analog co-treated with Quercetin] inhibits the reaction [the compound results in increased apoptotic chromosome condensation], in Kidney Tubules, Epithelial Cells (PMID 27923682)
- the compound results in increased apoptotic chromosome condensation, in Kidney Tubules, Epithelial Cells (PMID 27923682)
- [Chitosan analog co-treated with Quercetin] inhibits the reaction [the compound results in increased apoptotic DNA fragmentation], in Kidney (PMID 27923682)
- Chitosan analog inhibits the reaction [the compound results in increased apoptotic DNA fragmentation], in Kidney (PMID 27923682)
- the compound results in increased apoptotic DNA fragmentation, in Kidney (PMID 27923682)
- the compound results in increased apoptotic process, in Hepatocytes, Cells, Cultured (PMID 20108032)
- the compound results in increased apoptotic process, in Kidney Tubules, Cells (PMID 24120684)
- the compound results in increased apoptotic process, in Kidney Tubules, Proximal, Cell Line (PMID 30120945)
- the compound results in increased apoptotic process, in Kidney Tubules, Proximal, Cells (PMID 37162024)
- SLC22A2 protein affects the reaction [the compound results in increased apoptotic process], in Kidney Tubules, Proximal, Cell Line (PMID 30120945)
- Tetraethylammonium inhibits the reaction [the compound results in increased apoptotic process], in Kidney Tubules, Proximal, Cell Line (PMID 30120945)
- the compound results in increased cell death, in Kidney Tubules, Proximal (PMID 1987662)
- the compound results in decreased cell growth, in Kidney Tubules, Proximal, Cell Line (PMID 30120945)
- the compound results in decreased cell growth, in Liver, Cell Line, Tumor (PMID 30716354)
- SLC22A2 protein promotes the reaction [the compound results in decreased cell growth], in Kidney Tubules, Proximal, Cell Line (PMID 30120945)
- Tetraethylammonium inhibits the reaction [the compound results in decreased cell growth], in Kidney Tubules, Proximal, Cell Line (PMID 30120945)
- the compound results in increased cell population proliferation, in Kidney Tubules, Cells (PMID 24120684)
- the compound results in increased cell population proliferation, in Kidney Tubules, Distal (PMID 29126803)
- Thioctic Acid promotes the reaction [the compound results in increased cell population proliferation], in Kidney Tubules, Cells (PMID 24120684)
- the compound results in decreased cellular respiration, in Kidney Tubules, Proximal (PMID 1987662)
- the compound results in increased cellular response to DNA damage stimulus, in Kidney Tubules, Proximal, Cell Line (PMID 30120945)
- Tetraethylammonium inhibits the reaction [the compound results in increased cellular response to DNA damage stimulus], in Kidney Tubules, Proximal, Cell Line (PMID 30120945)
- the compound results in increased detection of oxidative stress, in Hippocampus, Dentate Gyrus (PMID 27346841)
- Chitosan analog inhibits the reaction [the compound affects feeding behavior] (PMID 27923682)
- the compound affects feeding behavior (PMID 27923682)
- [Quercetin co-treated with Chitosan analog] inhibits the reaction [the compound affects feeding behavior] (PMID 27923682)
- Quercetin inhibits the reaction [the compound affects feeding behavior] (PMID 27923682)
- [Chitosan analog co-treated with Quercetin] inhibits the reaction [the compound results in decreased glutathione peroxidase activity], in Kidney (PMID 27923682)
- Chitosan analog inhibits the reaction [the compound results in decreased glutathione peroxidase activity], in Kidney (PMID 27923682)
- the compound results in decreased glutathione peroxidase activity, in Kidney (PMID 27923682)
- [Chitosan analog co-treated with Quercetin] inhibits the reaction [the compound results in increased glycogen biosynthetic process], in Kidney (PMID 27923682)
- Chitosan analog inhibits the reaction [the compound results in increased glycogen biosynthetic process], in Kidney (PMID 27923682)
- the compound results in increased glycogen biosynthetic process, in Kidney (PMID 27923682)
- Quercetin inhibits the reaction [the compound results in increased glycogen biosynthetic process], in Kidney (PMID 27923682)
- the compound results in increased lipid catabolic process, in Kidney (PMID 27923682)
- Deferoxamine inhibits the reaction [the compound results in increased membrane lipid catabolic process], in Kidney Tubules, Proximal (PMID 1987662)
- Melatonin inhibits the reaction [the compound results in increased membrane lipid catabolic process], in Liver (PMID 11701387)
- Melatonin inhibits the reaction [the compound results in increased membrane lipid catabolic process], in Kidney (PMID 11701387)
- the compound results in increased membrane lipid catabolic process, in Kidney Tubules, Proximal (PMID 1987662)
- the compound results in increased membrane lipid catabolic process, in Liver (PMID 11701387)
- the compound results in increased membrane lipid catabolic process, in Kidney (PMID 11701387)
- the compound results in increased microglial cell activation, in Brain, Microglia, Cells, Cultured (PMID 24792326)
- the compound results in increased micronucleus organization, in Kidney Tubules, Proximal, Epithelial Cells, Cell Line (PMID 38301995)
- the compound results in increased necrotic cell death, in Kidney Tubules, Proximal (PMID 29126803)
- the compound results in increased necrotic cell death, in Kidney Tubules, Distal (PMID 29126803)
- the compound results in increased necrotic cell death, in Kidney Tubules, Epithelial Cells (PMID 32468156)
- epigallocatechin gallate inhibits the reaction [the compound results in increased negative regulation of glutathione biosynthetic process], in Kidney (PMID 39299375)
- the compound results in increased negative regulation of glutathione biosynthetic process, in Kidney (PMID 39299375)
- epigallocatechin gallate inhibits the reaction [the compound results in increased negative regulation of superoxide dismutase activity], in Kidney (PMID 39299375)
- the compound results in increased negative regulation of superoxide dismutase activity, in Kidney (PMID 39299375)
- the compound results in decreased nuclear division, in Kidney Tubules, Proximal, Cells (PMID 37162024)
- the compound results in decreased organ growth, in Kidney (PMID 28321044)
- the compound results in increased positive regulation of cell population proliferation, in Kidney, Kidney Medulla (PMID 38301995)
- the compound results in increased positive regulation of double-strand break repair via homologous recombination, in Kidney Medulla (PMID 24243707)
- epigallocatechin gallate inhibits the reaction [the compound results in increased positive regulation of lipid catabolic process], in Kidney (PMID 39299375)
- the compound results in increased positive regulation of lipid catabolic process, in Kidney (PMID 39299375)
- epigallocatechin gallate inhibits the reaction [the compound results in increased positive regulation of necrotic cell death], in Kidney (PMID 39299375)
- the compound results in increased positive regulation of necrotic cell death, in Kidney (PMID 39299375)
- the compound results in decreased positive regulation of organ growth, in Kidney (PMID 24243707)
- epigallocatechin gallate inhibits the reaction [the compound results in increased positive regulation of pyroptosis], in Kidney (PMID 39299375)
- the compound results in increased positive regulation of pyroptosis, in Kidney (PMID 39299375)
- the compound results in increased reactive oxygen species biosynthetic process, in Kidney Tubules, Proximal, Cell Line (PMID 30120945)
- Tetraethylammonium inhibits the reaction [the compound results in increased reactive oxygen species biosynthetic process], in Kidney Tubules, Proximal, Cell Line (PMID 30120945)
- the compound results in decreased reactive oxygen species metabolic process, in Kidney (PMID 25218026)
- Melatonin inhibits the reaction [the compound results in increased response to oxidative stress], in Liver (PMID 11701387)
- Melatonin inhibits the reaction [the compound results in increased response to oxidative stress], in Kidney (PMID 11701387)
- the compound results in increased response to oxidative stress, in Liver (PMID 11701387)
- the compound results in increased response to oxidative stress, in Kidney (PMID 11701387)
- Chitosan analog inhibits the reaction [the compound results in decreased superoxide dismutase activity], in Kidney (PMID 27923682)
- the compound results in decreased superoxide dismutase activity, in Kidney (PMID 27923682)
- [Chitosan analog co-treated with Quercetin] inhibits the reaction [the compound results in increased vacuole organization], in Kidney Tubules, Epithelial Cells (PMID 27923682)
- the compound results in increased vacuole organization, in Kidney Tubules, Epithelial Cells (PMID 27923682)
- the compound results in increased vacuole organization, in Kidney Tubules, Proximal, Epithelial Cells (PMID 32468156)

Compound: ochratoxin A (MeSH C025589)
